Pathway figure: Curcumin: Modulator of Key Molecular Signaling Pathways in Hormone-Independent Breast Cancer
Paper: Curcumin: Modulator of Key Molecular Signaling Pathways in Hormone-Independent Breast Cancer. Reyhaneh Farghadani, et al. Cancers (Basel). 2021 Jul;13(14):3427. PMC8307022, F6
Possible Mus musculus genes, matched automatically to the figure's text: Wo, Apc, Om, Ctnnb1

Caption: The modulatory effect of curcumin on the Wnt/β-catenin pathway. Curcumin inhibits the Wnt/β-catenin signaling pathway through the regulation of its key elements. Curcumin downregulates β-catenin, Dvl, and the inactive form of GSK3 and inhibits β-catenin translocation into the nucleus, which results in the suppression of cellular proliferation and metastasis in hormone receptor negative breast cancer. Cur: curcumin, Wnt: wingless/integrated, Dvl: disheveled, LRP: lipoprotein receptor-related protein, GSK3: glycogen synthase kinase-3, APC: adenomatous polyposis coli, CK1: Casein kinase 1, TCF/LEF: T cell factor/lymphoid enhancer factor.
